The Antibacterial Peptide Lebocin (Lebocin) Family (TC 1.C.117)
============================================================

Transporter Classification Database family. Class 1: Channels/Pores; subclass 1.C: Pore-Forming Toxins (Proteins and Peptides).

Insects produce antimicrobial peptides (AMPs) in response to microbial infections. Most AMPs are synthesized as inactive precursors/pro-proteins and require proteolytic processing to generate small active peptides. Two lebocin-related proteins (Leb-B and Leb-C) are from the tobacco hornworm, Manduca sexta. The mRNA levels of Leb-B and Leb-C increased significantly in larval fat body and hemocytes after injection of Escherichia coli, Micrococcus luteus and Saccharomyces cerevisiae. Western blotting using rabbit polyclonal antibody to Leb-B showed accumulation of large protein(s) and small peptide(s) in larval hemolymph after microbial injection. This result and the presence of RXXR motifs in the deduced amino acid sequences led to the postulate that Leb-B/C may be inactive precursors that are processed in larval hemolymph to generate short active peptides. Active antibacterial M. sexta lebocin peptides were located at the N-termini of Leb-B/C, which is different from Bombyx mori lebocins 1-4 where the active parts are located close to the C-termini. Synthetic Leb-B(22-48) peptide not only had higher antibacterial activity but also caused agglutination of E. coli cells (Rao et al. 2012).